Organism: Homo sapiens

Regulation collected from pathway and interaction resources:
- MYC (Myc proto-oncogene protein) activates [this gene product] [SPIKE; PMID 17093053]
- SP1 (Transcription factor Sp1) induces transcription of [this gene product] [SIGNOR; PMID 31739835]
- TP53 (Cellular tumor antigen p53) induces transcription of [this gene product] [HTRI, HTRIdb, DoRothEA confidence D; PMID 16980608]
- Small molecules without a cited paper, each acts on [this gene product]: 135410875, 2723601 [CancerDrugsDB]
- Binding partners, no direction known: [this gene product] [HINT, HPRD; PMID 11953431]

Intercellular roles and location: extracellular, intracellular, receptor, secreted

Target: GGH
Identifier: Q92820
Protein name: Gamma-glutamyl hydrolase